Organism: Arabidopsis thaliana
Source: iPTMnet
Note: the organism is that of the substrates

Substrates (phosphorylation sites) (1):
- BIK1 (botrytis-induced kinase1): S129 (UniProt); S89 (UniProt); T120 (UniProt); T90 (UniProt); PMID 29649442

Enzyme: EFR
